Organism: Canis lupus familiaris
Source: CORUM 5.0

Subunits:
1. ASPH
2. CASQ2
3. RYR1
4. TRDN

Complex: CASQ2-RYR1-ASPH-TRDN complex